iECO103_1326: Transport, Outer Membrane
Organism: Escherichia coli O103:H2 str. 12009
46 reactions and 24 genes.

1. 1,4-alpha-D-glucan transport via diffusion (extracellular to periplasm) irreversible (14GLUCANtexi), EC 2.4.1.161
   1,4-alpha-D-glucan [extracellular space] → 1,4-alpha-D-glucan [periplasm]
   Genes: lamB

2. N-acetylneuraminate transport via diffusion (extracellular to periplasm) (ACNAMtex)
   N-Acetylneuraminate [extracellular space] ⇌ N-Acetylneuraminate [periplasm]
   Genes: nanC or ompF or ompC

3. Adenosine transport via diffusion (extracellular to periplasm) (ADNtex)
   Adenosine [extracellular space] ⇌ Adenosine [periplasm]
   Genes: tsx

4. Adenosylcobalimin transport via ton system (extermal) (ADOCBLtonex)
   Adenosylcobalamin [extracellular space] + H+ [periplasm] → Adenosylcobalamin [periplasm] + H+ [cytosol]
   Genes: btuB and (tonB and exbD and exbB)

5. Aerobactin secretion (to extracellular) (ARBTNtex)
   Aerobactin minus Fe3 [periplasm] + H+ [periplasm] → Aerobactin minus Fe3 [extracellular space] + H+ [cytosol]

6. Aerobactin transport via ton system (extracellular) (ARBTNtonex)
   Aerobactin [extracellular space] + H+ [periplasm] → Aerobactin [periplasm] + H+ [cytosol]

7. Cobinamide transport via ton system (extermal) (CBItonex)
   Cobinamide [extracellular space] + H+ [periplasm] → Cobinamide [periplasm] + H+ [cytosol]
   Genes: btuB and (tonB and exbD and exbB)

8. Cob(1)alamin transport via ton system (extermal) (CBL1tonex)
   Cob(I)alamin [extracellular space] + H+ [periplasm] → Cob(I)alamin [periplasm] + H+ [cytosol]
   Genes: btuB and (tonB and exbD and exbB)

9. Chloramphenicol transport via TolC system (CMtpp)
   Chloramphenicol [periplasm] + H+ [periplasm] → Chloramphenicol [extracellular space] + H+ [cytosol]
   Genes: acrA and acrD and tolC

10. Coprogen transport via ton system (extracellular) (CPGNtonex)
   Coprogen [extracellular space] + H+ [periplasm] → Coprogen [periplasm] + H+ [cytosol]
   Genes: fhuE and (tonB and exbD and exbB)

11. Fatty acid (dodecanoate) transport via facilitated irreversible diffusion (extracellular to periplasm) (DDCAtexi)
   Dodecanoate (n-C12:0) [extracellular space] → Dodecanoate (n-C12:0) [periplasm]
   Genes: fadL

12. Deoxyadenosine transport via diffusion (extracellular to periplasm) (DADNtex)
   Deoxyadenosine [extracellular space] ⇌ Deoxyadenosine [periplasm]
   Genes: tsx

13. Copper transport out via proton antiport (CUt3)
   Cu+ [cytosol] + H+ [extracellular space] → Cu+ [extracellular space] + H+ [cytosol]
   Genes: cusC and cusF and cusB and cusA

14. Deoxycytidine transport via diffusion (extracellular to periplasm) (DCYTtex)
   Deoxycytidine [extracellular space] ⇌ Deoxycytidine [periplasm]
   Genes: tsx

15. Doxorubicin transport via TolC system (DOXRBCNtpp)
   Doxorubicin [periplasm] + H+ [periplasm] → Doxorubicin [extracellular space] + H+ [cytosol]
   Genes: acrA and acrD and tolC

16. Deoxyuridine transport via diffusion (extracellular to periplasm) (DURItex)
   Deoxyuridine [extracellular space] ⇌ Deoxyuridine [periplasm]
   Genes: tsx

17. Ferrichrome transport via ton system (extracellular) (FECRMtonex)
   Ferrichrome [extracellular space] + H+ [periplasm] → Ferrichrome [periplasm] + H+ [cytosol]
   Genes: fhuA and (tonB and exbD and exbB)

18. Fe-enterobactin transport via ton system (extracellular) (FEENTERtonex)
   Fe-enterobactin [extracellular space] + H+ [periplasm] → Fe-enterobactin [periplasm] + H+ [cytosol]
   Genes: fepA and (tonB and exbD and exbB)

19. Ferroxamine transport via ton system (extracellular) (FEOXAMtonex)
   Generic ferrioxamine-Fe-III [extracellular space] + H+ [periplasm] → Generic ferrioxamine-Fe-III [periplasm] + H+ [cytosol]
   Genes: fhuA and (tonB and exbD and exbB)

20. Ferric 2,3-dihydroxybenzoylserine transport via ton system (extracellular) (FE3DHBZStonex)
   Ferric 2,3-dihydroxybenzoylserine [extracellular space] + H+ [periplasm] → Ferric 2,3-dihydroxybenzoylserine [periplasm] + H+ [cytosol]
   Genes: (fiu and (tonB and exbD and exbB)) or (cirA and (tonB and exbD and exbB))

21. Fe(III)hydroxamine transport via ton system (extracellular) (FE3HOXtonex)
   Fe(III)hydroxamate [extracellular space] + H+ [periplasm] → Fe(III)hydroxamate [periplasm] + H+ [cytosol]
   Genes: fhuA and (tonB and exbD and exbB)

22. Fusidic acid transport via TolC system (FUSAtpp)
   Fusidic acid [periplasm] + H+ [periplasm] → Fusidic acid [extracellular space] + H+ [cytosol]
   Genes: acrA and acrD and tolC

23. Glucose transport via diffusion (extracellular to periplasm) (GLCtex_copy2)
   D-Glucose [extracellular space] → D-Glucose [periplasm]
   Genes: lamB

24. Inosine transport via diffusion (extracellular to periplasm) (INStex)
   Inosine [extracellular space] ⇌ Inosine [periplasm]
   Genes: tsx

25. Guanine transport via diffusion (extracellular to periplasm) (GUAtex)
   Guanine [extracellular space] ⇌ Guanine [periplasm]
   Genes: tsx

26. Maltohexaose transport via diffusion (extracellular to periplasm) irreversible (MALTHXtexi)
   Maltohexaose [extracellular space] → Maltohexaose [periplasm]
   Genes: lamB

27. MaltopentaoseMaltotriose transport via diffusion (extracellular to periplasm) irreversible (MALTPTtexi)
   Maltopentaose [extracellular space] → Maltopentaose [periplasm]
   Genes: lamB

28. Maltotriose transport via diffusion (extracellular to periplasm) irreversible (MALTTRtexi)
   Maltotriose [extracellular space] → Maltotriose [periplasm]
   Genes: lamB

29. MaltotetraoseMaltotriose transport via diffusion (extracellular to periplasm) irreversible (MALTTTRtexi)
   Maltotetraose [extracellular space] → Maltotetraose [periplasm]
   Genes: lamB

30. MaltoseMaltotriose transport via diffusion (extracellular to periplasm) irreversible (MALTtexi)
   Maltose [extracellular space] → Maltose [periplasm]
   Genes: lamB

31. Minocycline transport via TolC system (MINCYCtpp)
   H+ [periplasm] + Minocycline [periplasm] → H+ [cytosol] + Minocycline [extracellular space]
   Genes: acrA and acrD and tolC

32. Myo-inositol phosphate transport via diffusion (extracellular to periplasm) (MINOHPtexi)
   Myo-Inositol hexakisphosphate [extracellular space] → Myo-Inositol hexakisphosphate [periplasm]

33. Hexadecanoate transport via facilitated irreversible diffusion (extracellular to periplasm) (HDCAtexi)
   Hexadecanoate (n-C16:0) [extracellular space] → Hexadecanoate (n-C16:0) [periplasm]
   Genes: fadL

34. Hexadecenoate transport via facilitated irreversible diffusion (extracellular to periplasm) (HDCEAtexi)
   Hexadecenoate (n-C16:1) [extracellular space] → Hexadecenoate (n-C16:1) [periplasm]
   Genes: fadL

35. Octadecanoate transport via facilitated irreversible diffusion (extracellular to periplasm) (OCDCAtexi)
   Octadecanoate (n-C18:0) [extracellular space] → Octadecanoate (n-C18:0) [periplasm]
   Genes: fadL

36. Octadecenoate (n-C18:1) transport via facilitated irreversible diffusion (extracellular to periplasm) (OCDCEAtexi)
   Octadecenoate (n-C18:1) [extracellular space] → Octadecenoate (n-C18:1) [periplasm]
   Genes: fadL

37. Protoheme transport irreversible out via diffusion (periplasm to extracellular) (PHEMEtiex)
   Protoheme [periplasm] → Protoheme [extracellular space]

38. Tetradecanoate transport via facilitated irreversible diffusion (extracellular to periplasm) (TTDCAtexi)
   Tetradecanoate (n-C14:0) [extracellular space] → Tetradecanoate (n-C14:0) [periplasm]
   Genes: fadL

39. Tetradecenoate transport via facilitated irreversible diffusion (extracellular to periplasm) (TTDCEAtexi)
   Tetradecenoate (n-C14:1) [extracellular space] → Tetradecenoate (n-C14:1) [periplasm]
   Genes: fadL

40. Tetracycline transport via TolC system (TTRCYCtpp)
   H+ [periplasm] + Tetracycline [periplasm] → H+ [cytosol] + Tetracycline [extracellular space]
   Genes: acrA and acrD and tolC

41. Uridine transport via diffusion (extracellular to periplasm) (URItex)
   Uridine [extracellular space] ⇌ Uridine [periplasm]
   Genes: tsx

42. 4-hydroxyphenylacetate transport via diffusion (extracellular to periplasm) (HPAtex)
   4-Hydroxyphenylacetate [extracellular space] ⇌ 4-Hydroxyphenylacetate [periplasm]
   Genes: phoE or ompF or ompN or ompC

43. Novobiocin transport via diffusion (extracellular to periplasm) (NOVBCNtex)
   Novobiocin [extracellular space] ⇌ Novobiocin [periplasm]
   Genes: none (spontaneous)

44. Novobiocin transport via TolC system (NOVBCNtpp)
   H+ [periplasm] + Novobiocin [periplasm] → H+ [cytosol] + Novobiocin [extracellular space]
   Genes: acrA and acrD and tolC

45. Rifampin transport via diffusion (extracellular to periplasm) (RFAMPtex)
   Rifampin [extracellular space] ⇌ Rifampin [periplasm]
   Genes: none (spontaneous)

46. Rifampin transport via TolC system (RFAMPtpp)
   H+ [periplasm] + Rifampin [periplasm] → H+ [cytosol] + Rifampin [extracellular space]
   Genes: acrA and acrD and tolC

Genes: lamB, nanC, ompF, ompC, tsx, btuB, tonB, exbD, exbB, acrA, acrD, tolC, fhuE, fadL, cusC, cusF, cusB, cusA, fhuA, fepA, fiu, cirA, phoE, ompN